Organism: Homo sapiens

Complexes listed under this subunit:
- SEC24A, [this subunit] [KEGG-MEDICUS]

Subunit: SEC23B